Pathway figure: Neuroprotective action of MMP-9 in preventing ABeta-mediated impairment of the insulin survival pathway
Paper: Overexpression of matrix metalloproteinase-9 (MMP-9) rescues insulin-mediated impairment in the 5XFAD model of Alzheimer’s disease. Archontia Kaminari, et al. Sci Rep. 2017;7:683. PMC5429641, F7
Text mining of the figure suggests these Homo sapiens genes: BDNF, IRS1, GSK3B

Caption: Proposed mechanism of neuroprotective action of MMP-9 in preventing Aβ-mediated impairment of the insulin survival pathway. Aβ oligomers generated during early stages of AD stimulate pro-apoptotic pathways, such as TNFR signaling, which activates JNK kinase, resulting in neuronal insulin resistance via IRS1-Ser636 phosphorylation and GSK-3β activation. MMP-9 protects, in part, by reducing Aβ amyloid peptide accumulation, thus blocking Aβ oligomeric-induced defects in insulin signaling. MMP-9 also provides an additional stimulus to insulin, by increasing BDNF levels. The latter binds to the TrkB receptor, inducing IRS1-Tyr465 phosphorylation and Akt activation, hence contributing to normal neuronal function.
